Increased, estrogens leads to Increased, circulating estrogen levels
Key event relationship 2583, AOP-Wiki
Upstream event: Increased, estrogens
Downstream event: Increased, circulating estrogen levels

Taxa (evidence): human (high), rat (high), mice (high)
Life stages: Adult, reproductively mature (high)
Sex: Female (high), Male (high)

Part of:
- Hypothalamus estrogen receptors activity suppression leading to ovarian cancer via ovarian epithelial cell hyperplasia (AOP 440)

Description:
Ovaries are the principle source of estrogen hormone in premenopausal women. This estrogen functions as a circulating hormone to act on different tissues. In postmenopausal women, estrogen is produced in a number of extragonadal sites and acts locally at these sites as a paracrine or even intracrine factor. The monthly menstrual cycle in female is controlled through unique co-ordination between secreted hormones by the hypothalamus, the pituitary gland, and the ovary. Estrogen is synthesized from androgen, upon calalysis of aromatse enzyme present in the endoplasmic reticulam of the cells. Presence of aromatase enzyme is found majorly in the ovarian granulosa cells (premenopausal female), in the skin and adipose tissue (postmenopausal woman). Estrogen was synthesized in postmenopausal women due to the aromatization of steroids, found in the adipose and skin tissue.
Aromatase is a key enzyme for estrogen formation in human tissues. In men and postmenopausal women C19 steroids undergoes aromatization in different tissues (e.g. skin, adipose) to generate estrogen. In men, testicular steroidogenesis accounts for 15% of the circulating level of estrogen.
In women, the ovarian granulosa cells are important sites of estrogen formation for local use within the ovary as well as for endocrine signalling to the target tissues (e.g. uterus, skin, breast, brain, bone). In case of postmenopausal female, ovarian aromatase expression is stopped, but estrogen level is maintained in the plasma by the increased aromatase expression in other tissues (adipose and skin). Research had shown elevated circulating estradiol may persist at sufficient levels to cause postmenopausal uterine bleeding, endometrial hyperplasia, and even cancer.

Weight of evidence:
Steger et al., had shown the age related changes in steroid productions in the ovaries of rat model. In this work researchers had shown the elevated serum estrone and estradiol level in the rats (mid–aged) (Steger and Peluso, 1982).

Biological plausibility:
Estrogens in humans are classified as estrone (E1) and estradiol (E2). E2 is synthesized majorly in ovaries and testes by aromatization of testosterone. Small amounts of estrogens are produced in the adrenal glands and some peripheral tissues (e.g. skin, fat tissues). E2 and E1 are interchangeable, and both can be deactivated via hydroxylation. E2 has 1.25 to 5 times higher biological potency of E1. E2 circulates at 1.5 to 4 times more concentration of E1 in premenopausal women. E2 levels in men and postmenopausal women are much lower than in nonpregnant women. E2 levels in premenopausal women fluctuate during the menstrual cycle. An E2 level is lowest during the early follicular phase, then rise gradually until 2 to 3 days before ovulation. In the ovulatory phase E2 levels again declined.

Empirical evidence:
Compound class | Species | Study type | Dose | KER findings | Reference
Circulating estrogen | lizards (Iguana iguana) | Assay of plasma protein | - | Estrogens mean concentrations were higher in the females compared to males. Estradiol (258 ± 46 pg/ml), Estrone (205 ± 147 pg/ml) – In Females. Estradiol, 79 ± 42 pglml, Estrone, 37 ± 2 pglml – In Male | (Judd et al., 1976)
Circulating estrogen | Human Plasma | Assay of plasma protein fractions | - | 1.5 to 2.0 µg of estriol (1.8 µg – in average) per 100 ml. of original plasma. | (Roberts and Szego, 1946)
Circulating estrogen | Mice | Ovariectomized athymic mice (BALB/c nu/nu, 4–5 wk old) | A 100-µL cell suspension (4 x106 MCF-7 cells) | High circulating estrogen (E2) concentration (E2 pellet (0.36 mg/ 60-day release) simulating premenopause | (Truan et al., 2010)

Uncertainties and inconsistencies:
Leung et al., had shown estradiol-17β (I mg) administration in the female rat for 3 days decrease the ovarian androgen levels (13 ± 2 pg/mg) compared to the control (34 ± 7 pg/mg). Results of the study suggest estrogen levels controlled by the negative feedback loop of testosterone production (Leung et al., 1978).

Known modulating factors:
Estrogen levels changes due to the following reasons.
- High androgen levels caused by tumors
- Androgen therapy
- Elevations in estrogen due to aromatization
- Obesity with increased tissue production of E1
- Decreased estrogen clearance in liver disease
- Estrogen producing tumors
- Estrogen ingestion

Quantitative understanding:
Estrone concentrations in human
Males: 10-60 pg/mL, Females: Premenopausal: 17-200 pg/mL, Postmenopausal: 7-40 pg/mL
Estradiol concentrations in human
Males: 10-40 pg/mL, Females: Premenopausal: 15-350 pg/mL, Postmenopausal: <10 pg/mL (Cummings et al., 1998; Elmlinger et al., 2002)

Response-response relationship:
Leung et al., had shown estradiol-17β (I mg) administration in the female rat for 3 days decrease the ovarian androgen levels (13 ± 2 pg/mg) compared to the control (34 ± 7 pg/mg) (Leung et al., 1978).

Time scale:
Elevation of the circulating estrogen can be observed in days

Feedback loops:
Not specified

Taxonomic applicability:
Judd et al, had measured the circulating estrogen level in the male and female lizards (Iguana iguana) (Judd et al., 1976).
Roberts et al., had estimated the circulating estrogen in the plasma collected from human volunteer (Roberts and Szego, 1946).
Truan et al., had shown the high circulating estrogen levels in the mice model (Truan et al., 2010).

References:
Cummings, S. R., Browner, W. S., Bauer, D., Stone, K., Ensrud, K., Jamal, S., et al. (1998). Endogenous hormones and the risk of hip and vertebral fractures among older women. Study of Osteoporotic Fractures Research Group. N Engl J Med, 339(11), 733-8. doi:10.1056/NEJM199809103391104.
Elmlinger, M. W., Kuhnel, W., & Ranke, M. B. (2002). Reference ranges for serum concentrations of lutropin (LH), follitropin (FSH), estradiol (E2), prolactin, progesterone, sex hormone-binding globulin (SHBG), dehydroepiandrosterone sulfate (DHEAS), cortisol and ferritin in neonates, children and young adults. Clin Chem Lab Med, 40(11), 1151-60. doi:10.1515/CCLM.2002.202.
Judd, H. L., Laughlin, G. A., Bacon, J. P., & Benirschke, K. (1976). Circulating androgen and estrogen concentrations in lizards (Iguana iguana). Gen Comp Endocrinol, 30(3), 391-5. doi:0016-6480(76)90091-5 [pii]10.1016/0016-6480(76)90091-5.
Leung, P. C., Goff, A. K., Kennedy, T. G., & Armstrong, D. T. (1978). An intraovarian inhibitory action of estrogen on androgen production in vivo. Biol Reprod, 19(3), 641-7. doi:10.1095/biolreprod19.3.641.
Roberts, S., & Szego, C. M. (1946). The nature of circulating estrogen; lipoprotein-bound estrogen in human plasma. Endocrinology, 39, 183-7. doi:10.1210/endo-39-3-183.
Roy, E. J., & Wilson, M. A. (1981). Diurnal rhythm of cytoplasmic estrogen receptors in the rat brain in the absence of circulating estrogens. Science, 213(4515), 1525-7. doi:10.1126/science.7197053.
Steger, R. W., & Peluso, J. J. (1982). Effects of age on hormone levels and in vitro steroidogenesis by rat ovary and adrenal. Exp Aging Res, 8(3-4), 203-8. doi:10.1080/03610738208260367.
Truan, J. S., Chen, J. M., & Thompson, L. U. (2010). Flaxseed oil reduces the growth of human breast tumors (MCF-7) at high levels of circulating estrogen. Mol Nutr Food Res, 54(10), 1414-21. doi:10.1002/mnfr.200900521.
Wu, S., Zhu, Y., Zhang, J., Hu, X., & Yi, Y. (2020). [Effect of circulating estrogen level on the outcome of free fat grafting in nude mice]. Zhongguo Xiu Fu Chong Jian Wai Ke Za Zhi, 34(2), 220-225. doi:10.7507/1002-1892.201903011.